Candidate Homo sapiens genes, from OCR of the figure and alias matching: DIABLO, HTRA2, TNFRSF10A, FADD, TRIR, RAD17, HMOX2, SRC, HSPD1

Caption: Ingenuity Pathway Analysis (IPA) comparisons of the quantified readouts from . Values were converted to log2 ratios of experimental/control and entered into a Comparison Analysis in IPA. The top 2 Networks (interactomes) are shown. Network names are also shown. Proteins with elevated values from the array are depicted in red. For B, signaling proteins with known involvement in the UPR are highlighted in gold. The “scores” listed are -log [p values] and are based on the probabilities of random associations of these genes/proteins. The significance threshold is set at by default as 1.25. “Focus molecules” refer to nodes from which networks initiate. Solid blue lines show direct connections between proteins found in the array; these are well-known or literature-documented interactions. Broken lines represent indirect connections arising from speculation, or via known intermediaries. Light blue/turquoise lines connect identified proteins within the network with other proteins were not part of the array. Line lengths (“edges”) between the protein “nodes” correlates to the amount of supportive literature documenting those interactions. Please note, we have shortened numerous edges to fit the interactomes into the figure.
Paper: HSP90 inhibitors in the context of heat shock and the unfolded protein response: effects on a primary canine pulmonary adenocarcinoma cell line. Arin N Graner, et al. Int J Hyperthermia. 2017 May;33(3):303-317. PMC5675827, F7
Pathway figure: Ingenuity Pathway Analysis (IPA) comparisons of the quantified readouts from
